Complex: RRM1-RRM2 complex
Species: Homo sapiens
Database: CORUM
Description: The RRM1-RRM2 complex (ribonucleotide reductase) is responsible for the de novo conversion of ribonucleoside diphosphates to deoxyribonucleoside diphosphates, which are essential for DNA synthesis and repair. Humans possess two beta subunits: one involved in S phase DNA replication (RRM2) and a second in mitochondrial DNA replication (RRM2B or p53R2) and potentially DNA repair. Using size exclusion chromatography it was shown that the RRM1-RRM2 complex consists of six alpha and six beta subunits (PMID: 17726094).
Functions: deoxyribonucleotide biosynthetic process
Disease: Ribonucleotide reductase is a critical target for anticancer drugs due to its pivotal role in the initial stages of tumor development; the enzyme is directly implicated in tumor progression, metastasis, and the development of drug resistance.
Drugs: Using enzyme activity experiments via inhibition of DNA synthesis, it was shown that clofarabine inhibits the activity of the RRM1-RRM2 complex (PMID: 1707752). Using enzyme activity experiments, it was shown that gemcitabine inhibits the activity of the RRM1-RRM2 complex (PMID: 2233693). Using enzyme activity experiments as well as electron paramagnetic resonance (EPR) measurements, it was shown that hydroxycarbamide (hydroxyurea) inhibits the activity of the RRM1-RRM2 complex (PMID: 15670581).
Cell line: HEK293 cells
Purification: gst pull down
Reference: PMID 16376858

Subunits (2):
- RRM2 (ribonucleotide reductase regulatory subunit M2): Ribonucleoside-diphosphate reductase subunit M2; 6 copies
- RRM1 (ribonucleotide reductase catalytic subunit M1): Ribonucleoside-diphosphate reductase large subunit; 6 copies
